MNXR198271: D-arabitol dehydrogenase

Reaction: D-arabinitol + NAD(+) = NADH + D-xylulose + H(+)
Mass and charge balanced.
Compounds:
- D-arabinitol (MNXM1018; chebi:18333), C5H12O5, charge 0, SMILES OC[C@@H](O)C(O)[C@H](O)CO
- NAD(+) (MNXM8; chebi:57540), C21H26N7O14P2, charge -1, SMILES NC(=O)C1=CC=C[N+]([C@@H]2O[C@H](COP(=O)([O-])OP(=O)([O-])OC[C@H]3O[C@@H](N4C=NC5=C4N=CN=C5N)[C@H](O)[C@@H]3O)[C@@H](O)[C@H]2O)=C1
- NADH (MNXM10; chebi:57945), C21H27N7O14P2, charge -2, SMILES NC(=O)C1=CN([C@@H]2O[C@H](COP(=O)([O-])OP(=O)([O-])OC[C@H]3O[C@@H](N4C=NC5=C4N=CN=C5N)[C@H](O)[C@@H]3O)[C@@H](O)[C@H]2O)C=CC1
- D-xylulose (MNXM1371292; chebi:17140), C5H10O5, charge 0, SMILES O=C(CO)[C@@H](O)[C@H](O)CO
- H(+) (MNXM1; mnx:PROTON), H, charge 1, SMILES [H+]
EC numbers: 1.1.1.11 (D-arabinitol 4-dehydrogenase)

The same reaction in each source database:
- BiGG ABTDG (D-arabitol dehydrogenase): H+ + Nicotinamide adenine dinucleotide - reduced + D-Xylulose = Nicotinamide adenine dinucleotide + D-Arabitol
- MetaCyc D-ARABINITOL-4-DEHYDROGENASE-RXN: D-arabinitol + NAD+ <=> D-xylulose + NADH + H+
- Rhea 17921: D-arabinitol + NAD(+) = D-xylulose + NADH + H(+)
- VMH ABTDG: Nicotinamide adenine dinucleotide + D-Arabitol => h + Nicotinamide adenine dinucleotide - reduced + D-xylulose
